EC 2.7.2.11: glutamate 5-kinase (BRENDA) (part 1 of 2)
Reaction: ATP + L-glutamate = ADP + L-glutamate 5-phosphate
Class: Transferases > Transferring phosphorus-containing groups > Phosphotransferases with a carboxy group as acceptor
Synonyms: ATP-L-glutamate 5-phosphotransferase, ATP:gamma-L-glutamate phosphotransferase, G5K, gamma-GK, gamma-glutamate kinase, gamma-glutamyl kinase, gamma-glutamylphosphate kinase, GK, GKA, glutamate kinase, glutamate-5-kinase, GPK, kinase (phosphorylating), glutamate, kinase, glutamate (phosphorylating), proB, scGK
BRENDA pathways: arginine metabolism; proline metabolism
KEGG pathways: Arginine and proline metabolism; Biosynthesis of secondary metabolites
MetaCyc pathways: L-Ndelta-acetylornithine biosynthesis; L-citrulline biosynthesis; L-ornithine biosynthesis II; L-proline biosynthesis I (from L-glutamate)

Hayzer, D.J.; Moses, V. The enzymes of proline biosynthesis in Escherichia coli. Their molecular weights and the problem of enzyme aggregation (1978), Biochem. J., 173, 219-228.
Organisms: Escherichia coli
Natural substrates and products: ATP + L-glutamate -> ADP + L-glutamate 5-phosphate (enzyme is involved in biosynthesis of proline)
Substrates and products: ATP + L-glutamate -> ADP + L-glutamate 5-phosphate
Metals and ions: Mg2+ (required)
Molecular weight: two glutamyl kinases of MW 125000 Da and of 38000 Da are detected by gel filtration on Sephadex G-150, a single glutamyl kinase of 250000 Da is detected by Bio-gel A1.5M chromatpgraphy

Garcia-Rios, M; Fujita, T.; Larosa, P.C.; Locy, R.D.; Clitero, J.M.; Bressan, R.A.; Csonka, L.N. Cloning of a polycistronic cDNA from tomato encoding gamma-glutamyl kinase and gamma-glutamyl phosphate reductase (1997), Proc. Natl. Acad. Sci. USA, 94, 8249-8254.
Organisms: Solanum lycopersicum
Protein: var. Ailsa Craig
Substrates and products: ATP + L-glutamate -> ADP + L-glutamate 5-phosphate
Cloning: expression in Escherichia coli

Yaklichkin, S.Y.; Zimina, M.S.; Neumyvakin, L.V. Proline biosynthesis gene proB of thermophilic Bacterium Thermus ruber: cloning, sequencing, and properties of encoded gamma-glutamylphosphate kinase (1999), Mol. Biol., 33, 628-635.
Organisms: Meiothermus ruber
Substrates and products: ATP + L-glutamate -> ADP + L-glutamate 5-phosphate
Subunits: x * 41984, calculation from nucleotide sequence
Molecular weight: 41984 Da (x * 41984, calculation from nucleotide sequence)
Temperature optimum: 55-65 °C

Meijer, P.J.; Lilius, G.; Holmberg, N.; Bulow, L An artificial bifunctional enzyme, gamma-glutamyl kinase/gamma-glutamyl phosphate reductase, improves NaCl tolerance when expressed in Escherichia Coli (1996), Biotechnol. Lett., 18, 1133-1138.
Organisms: Escherichia coli
Substrates and products: ATP + L-glutamate -> ADP + L-glutamate 5-phosphate
Cloning: an artificial bifunctional enzyme, gamma-glutamyl kinase/gamma-glutamyl phosphate reductase obtained by fusing the Escherichia coli genes proA and proB improves NaCl tolerance when expressed in Escherichia coli. The proB gene is fused to the 5'-end of the proA gene with a linker encoding five amino acids
Application: biotechnology (an artificial bifunctional enzyme, gamma-glutamyl kinase/gamma-glutamyl phosphate reductase, improves NaCl tolerance when expressed in Escherichia coli)

Massarelli, I.; Forlani, G.; Ricca, E.; De Felice, M. Enhanced and feedback-resistant gamma-glutamyl kinase activity of an Escherichia coli transformant carrying a mutated proB gene of Streptococcus thermophilus (2000), FEMS Microbiol. Lett., 182, 143-147.
Organisms: Streptococcus thermophilus
Substrates and products: ATP + L-glutamate -> ADP + L-glutamate 5-phosphate
Variants: D192G (the mutation causes an enhanced feedback-resistant gamma-glutamyl kinase activity and conferrs an analogue-resistant phenotype to an Escherichia coli transformant containing the mutated gene)

Smith, C.J.; Deutch, A.H.; Rushlow, K.E. Purification and characteristics of a gamma-glutamyl kinase involved in Escherichia coli proline biosynthesis (1984), J. Bacteriol., 157, 545-551.
Organisms: Escherichia coli
Natural substrates and products: ATP + L-glutamate -> ADP + L-glutamate 5-phosphate (the enzyme catalyzes the first step in the pathway from glutamate to proline)
Substrates and products: ATP + L-glutamate -> ADP + L-glutamate 5-phosphate
Inhibitors (-): ADP
Ki: 0.06 mM for ADP (pH 7.0, 37°C)
KM: 0.4 mM for ATP (pH 7.0, 37°C, gamma-glutamyl kinase DHPr); 0.5 mM for ATP (pH 7.0, 37°C, gamma-glutamyl kinase w+)
Subunits: hexamer (6 * 40000, gamma-glutamyl kinase DHPr, SDS-PAGE)
Molecular weight: 40000 Da (6 * 40000, gamma-glutamyl kinase DHPr, SDS-PAGE); 236000 Da (gamma-glutamyl kinase DHPr, gel filtration)
pH optimum: 6.5-7
pH range: 6-7.5 (50% of maximal activity at pH 6.0 and at pH 7.5)
Storage: -70°C, stable for several months
Purification: from strain BRL806, designated as gamma-glutamyl kinase w+ and from reductase-overproducing strain BRL1945, designated as gamma-glutamyl kinase DHPr

Seddon, A.P.; Zhao, K.Y.; Meister, A. Activation of glutamate by gamma-glutamate kinase: formation of gamma-cis-cycloglutamyl phosphate, an analog of gamma-glutamyl phosphate (1989), J. Biol. Chem., 264, 11326-11335.
Organisms: Escherichia coli, Escherichia coli CM 25
Natural substrates and products: ATP + L-glutamate -> ADP + L-glutamate 5-phosphate (the enzyme catalyzes the first step in the pathway from glutamate to proline) [Escherichia coli, Escherichia coli CM 25]
Substrates and products: ATP + cis-cycloglutamate -> ADP + cis-cycloglutamyl phosphate (no reaction with trans-cycloglutamate) [Escherichia coli, Escherichia coli CM 25]; ATP + L-glutamate -> ADP + L-glutamate 5-phosphate [Escherichia coli, Escherichia coli CM 25]

Krishna, R.V.; Leisinger, T. Biosynthesis of proline in Pseudomonas aeruginosa. Partial purification and characterization of gamma-glutamyl kinase (1979), Biochem. J., 181, 215-222.
Organisms: Pseudomonas aeruginosa, Pseudomonas aeruginosa PAO 1
Substrates and products: ATP + 5-ethyl-L-glutamate -> ? (5% of the activity with L-glutamate) [Pseudomonas aeruginosa, Pseudomonas aeruginosa PAO 1]; ATP + 5-methyl-L-glutamate -> ? (6% of the activity with L-glutamate) [Pseudomonas aeruginosa, Pseudomonas aeruginosa PAO 1]; ATP + L-glutamate -> ADP + L-glutamate 5-phosphate [Pseudomonas aeruginosa, Pseudomonas aeruginosa PAO 1]; ATP + L-glutamine -> ? (10% of the activity with L-glutamate) [Pseudomonas aeruginosa, Pseudomonas aeruginosa PAO 1]; GTP + L-glutamate -> GDP + L-glutamate 5-phosphate (10% of the activity with ATP) [Pseudomonas aeruginosa, Pseudomonas aeruginosa PAO 1]
Metals and ions: Mg2+ (required) [Pseudomonas aeruginosa]; Mn2+ (can partially replace Mg2+) [Pseudomonas aeruginosa]
Inhibitors (-): 5-oxo-L-Pro (12 mM, 10% inhibition) [Pseudomonas aeruginosa]; ADP [Pseudomonas aeruginosa]; Cd2+ (0.1 mM, complete inhibition) [Pseudomonas aeruginosa]; DL-3,4-Didehydroproline (9 mM, 50% inhibition) [Pseudomonas aeruginosa]; Hg2+ (0.1 mM, complete inhibition) [Pseudomonas aeruginosa]; iodoacetamide (0.125 mM, 60% inhibition. Preincubation with 0.25 mM dithiothreitol for 5 min partially protects) [Pseudomonas aeruginosa]; L-azetidine-2-carboxylic acid (3 mM, 50% inhibition) [Pseudomonas aeruginosa]; L-methionine-DL-sulphoximine (competitive with L-glutamate) [Pseudomonas aeruginosa]; L-Orn (12 mM, 10% inhibition) [Pseudomonas aeruginosa]; L-Pro (enzyme from strain PAO1: 5 mM, 50% inhibition, complete inhibition at 30 mM, noncompetitive. Strain PAO 879, a proline-auxotroph mutant lacks a proline-inhibitable gamma-glutamyl kinase) [Pseudomonas aeruginosa]; L-Thioproline (12 mM, 10% inhibition) [Pseudomonas aeruginosa]; Mg2+ (above 20 mM) [Pseudomonas aeruginosa]; Mn2+ (above 20 mM) [Pseudomonas aeruginosa]; NEM (0.125 mM, complete inhibition. Preincubation with 0.25 mM dithiothreitol for 5 min partially protects) [Pseudomonas aeruginosa]; PCMB (0.125 mM, complete inhibition. Preincubation with 0.25 mM dithiothreitol for 5 min partially protects) [Pseudomonas aeruginosa]; phosphate [Pseudomonas aeruginosa]
KM: 12 mM for L-glutamate [Pseudomonas aeruginosa]
Specific activity: 12.68 µmol/min/mg [Pseudomonas aeruginosa]
Molecular weight: 84000 Da (gel filtration) [Pseudomonas aeruginosa]
pH optimum: 6-6.3 [Pseudomonas aeruginosa]
pH range: 5.5-8.5 (pH 5.5: about 80% of maximal activity, pH 8.5: about 40% of maximal activity) [Pseudomonas aeruginosa]
Storage: -40°C, 40% loss of activity within 2 months, then remains stable [Pseudomonas aeruginosa]
Purification: partial [Pseudomonas aeruginosa]

Vasakova, L.; Stefl, M. Glutamate kinases from winter-wheat leaves and some properties of the proline-inhibitable glutamate kinase (1982), Collect. Czech. Chem. Commun., 47, 349-359.
Organisms: Triticum aestivum
Natural substrates and products: ATP + L-glutamate -> ADP + L-glutamate 5-phosphate (enzyme form GK1 is involved in biosynthesis of L-Pro, enzyme form GK 2 is involved in biosynthesis of glutamine and the function of enzyme form GK 3 has not been found)
Substrates and products: ATP + L-glutamate -> ADP + L-glutamate 5-phosphate
Metals and ions: Mg2+ (enzyme GK 1 is strongly activated by Mg2+, maximum at 60 mM Mg2+)
Source tissue: leaf (three glutamate kinases: GK 1, GK 2, and GK 3)
Subunits: x * 42000 + x * 84000, gel filtration after dissociation into subunits
Molecular weight: 42000 Da (x * 42000 + x * 84000, gel filtration after dissociation into subunits); 84000 Da (x * 42000 + x * 84000, gel filtration after dissociation into subunits); 254000 Da (gel filtration)
Purification: enzyme form GK 1

Stefl, M.; Vasakova, L. Allosteric regulation of proline-inhibitable glutamate kinase from winter-wheat leaves by L-proline, adenosine diphosphate and low temperature (1982), Collect. Czech. Chem. Commun., 47, 360-369.
Organisms: Triticum aestivum
Protein: cv. Mironovska 808
Natural substrates and products: ATP + L-glutamate -> ADP + L-glutamate 5-phosphate (enzyme GK 1 is the first enzyme of the proline biosynthetic pathway)
Substrates and products: ATP + L-glutamate -> ADP + L-glutamate 5-phosphate
Activators (+): L-Pro (at low temperatures the inhibition switches over into allosteric activation and the biosynthesis of proline is started)
Inhibitors (-): L-Pro (IC50: 0.08 mM, at room temperature. At low temperatures the inhibition switches over into allosteric activation and the biosynthesis of proline is started)
IC50: 0.08 mM for L-Pro (IC50: 0.08 mM, at room temperature. At low temperatures the inhibition switches over into allosteric activation and the biosynthesis of proline is started)
Source tissue: leaf

Stefl, M.; Vasakova, L. Regulation of proline-inhibitable glutamate kinase (EC 2.7.2.11, ATP: gamma-L-glutamate phosphotransferase) of winter wheat leaves by monovalent cations and L-proline (1984), Collect. Czech. Chem. Commun., 49, 2698-2708.
Organisms: Triticum aestivum
Substrates and products: ATP + L-glutamate -> ADP + L-glutamate 5-phosphate
Metals and ions: K+ (the enzyme is most active at 30°C at a relative high K+ + Na+ concentration and a K+/Na+ ratio of 1.8 to 10.2 and at 0°C at both a lower K+ + Na+ concentration and a K+/Na+ ratio); Na+ (the enzyme is most active at 30°C at a relative high K+ + Na+ concentration and a K+/Na+ ratio of 1.8 to 10.2 and at 0°C at both a lower K+ + Na+ concentration and a K+/Na+ ratio)
Inhibitors (-): L-Pro (feedback-inhibition)
Source tissue: leaf

Fujita, T.; Maggio, A.; Garcia-Rios, M.; Stauffacher, C.; Bressan, R.A.; Csonka, L.N. Identification of regions of the tomato gamma-glutamyl kinase that are involved in allosteric regulation by proline (2003), J. Biol. Chem., 278, 14203-14210.
Organisms: Solanum lycopersicum
Natural substrates and products: ATP + L-glutamate -> ADP + L-glutamate 5-phosphate
Inhibitors (-): L-Pro
Ki: 0.09 mM for L-Pro (wild-type enzyme); 1.9 mM for L-Pro (mutant enzyme I79T); 17 mM for L-Pro (mutant enzyme A62V); 19 mM for L-Pro (mutant enzyme S159P); 20 mM for L-Pro (mutant enzyme I149F); 23 mM for L-Pro (mutant enzyme M94T); 50 mM for L-Pro (mutant enzyme E153A or E153G); 55 mM for L-Pro (mutant enzyme D162G); 58 mM for L-Pro (mutant enzyme D162N); 82 mM for L-Pro (mutant enzyme A62T); 90 mM for L-Pro (mutant enzyme L154S); 180 mM for L-Pro (mutant enzyme D147G); 310 mM for L-Pro (mutant enzyme E153K)
Variants: A62T (drastic reduction in specific activity. 911fold increase in Ki-value for L-Pro compared to wild-type enzyme); A62V (drastic reduction in specific activity. 188fold increase in Ki-value for L-Pro compared to wild-type enzyme); D147G (reduction in catalytic activity. 2000fold increase in Ki-value for L-Pro compared to wild-type enzyme); D162G (drastic reduction in specific activity. 611.1fold increase in Ki-value for L-Pro compared to wild-type enzyme); D162N (drastic reduction in specific activity. 644fold increase in Ki-value for L-Pro compared to wild-type enzyme); E153A (reduction in catalytic activity. 555.5fold increase in Ki-value for L-Pro compared to wild-type enzyme); E153G (reduction in catalytic activity. 555.5fold increase in Ki-value for L-Pro compared to wild-type enzyme); E153K (reduction in catalytic activity. 3444.4fold increase in Ki-value for L-Pro compared to wild-type enzyme); I149F (drastic reduction in specific activity. 222.2fold increase in Ki-value for L-Pro compared to wild-type enzyme); I149F (222.2fold increase in Ki-value for L-Pro compared to wild-type enzyme); I79T (reduction in catalytic activity. 21.1fold increase in Ki-value for L-Pro compared to wild-type enzyme); L154S (reduction in catalytic activity. 1000fold increase in Ki-value for L-Pro compared to wild-type enzyme); M94T (reduction in catalytic activity. 255.6fold increase in Ki-value for L-Pro compared to wild-type enzyme); S159P (reduction in catalytic activity. 211.1fold increase in Ki-value for L-Pro compared to wild-type enzyme)

Morita, Y.; Nakamori, S.; Takagi, H. L-proline accumulation and freeze tolerance of Saccharomyces cerevisiae are caused by a mutation in the PRO1 gene encoding gamma-glutamyl kinase (2003), Appl. Environ. Microbiol., 69, 212-219.
Organisms: Saccharomyces cerevisiae
Protein: PRO1 (P32264)
Substrates and products: ATP + L-glutamate -> ADP + L-glutamate 5-phosphate
Variants: D154N (the mutation results in a prominant increase in cell viability after freezing at -20°C compared to the viability of the cells harboring the wild-type PRO1 gene. The altered gamma-glutamyl kinase results in stabilization of the complex with gamma-glutamyl phosphate reductase or has an indirect effect on gamma-glutamyl phosphate reductase activity which leads to an increase in L-proline production in Saccharomyces cerevisiae)
Application: biotechnology (the D154N mutation results in a prominant increase in cell viability after freezing at -20°C compared to the viability of the cells harboring the wild-type PRO1 gene, method for breeding novel freeze-tolerant yeast strains)

Perez-Arellano, I.; Gil-Ortiz, F.; Cervera, J.; Rubio, V. Glutamate-5-kinase from Escherichia coli: gene cloning, overexpression, purification and crystallization of the recombinant enzyme and preliminary X-ray studies (2004), Acta Crystallogr. Sect. D, 60, 2091-2094.
Organisms: Escherichia coli
Natural substrates and products: ATP + L-glutamate -> ADP + L-glutamate 5-phosphate (enzyme catalyzes the first step of proline biosynthesis)
Crystal structure: hanging-drop vapour-diffusion method at 21°C in the presence of ADP, MgCl2 and L-glutamate using 1.6 M MgSO4, 0.1 M KCl in 0.1 M MES pH 6.5 as crystallization solution. The tetragonal bipyramid-shaped crystals diffract to 2.5 A resolution using synchrotron radiation. The crystals belong to space group P4(1)(3)2(1)2, with unit-cell parameters a = b = 101.1, c = 178.6 A, and contain two monomers in the asymmetric unit, with 58% solvent content
Cloning: cloned in pET22 and overexpressed in Escherichia coli
Names used: G5K

Misra, N.; Gupta, A.K. Effect of salt stress on proline metabolism in two high yielding genotypes of green gram (2005), Plant Sci., 169, 331-339.
Organisms: Vigna radiata var. radiata
Protein: salt tolerant cultivar T-44 and salt sensitive variant SML-32
Source tissue: root; shoot (2.3-fold increase in presence of 200 mM NaCl in cultivar T-44, while in the presence of 50 mM NaCl in cultivar SML-32 increase is 1.1-fold on day 5 as compared to non-saline control. Shoot maintain higher activity than the root)
Names used: gamma-glutamyl kinase

Chen, M.; Cao, J.; Zheng, C.; Liu, Q. Directed evolution of an artificial bifunctional enzyme, gamma-glutamyl kinase/gamma-glutamyl phosphate reductase, for improved osmotic tolerance of Escherichia coli transformants (2006), FEMS Microbiol. Lett., 263, 41-47.
Organisms: Bacillus subtilis, Bacillus subtilis 93151-14
Protein: proB (Q6E235) [Bacillus subtilis, Bacillus subtilis 93151-14]
Substrates and products: ATP + L-glutamate -> ADP + L-glutamate 5-phosphate [Bacillus subtilis, Bacillus subtilis 93151-14]
Inhibitors (-): L-proline (completely inhibits the activity of wild-type gamma-glutamyl kinase/gamma-glutamyl phosphate reductase at concentrations greater than 0.1mM, and inhibits it by 30% at 0.01mM) [Bacillus subtilis]
Variants: N177D (mutant of the proBA fusion gene, improves the osmotolerance of host cells of Escherichia coli JM83, leads to overproduction of proline by host cells, is about 100fold less sensitive to proline-mediated feedback inhibition than the control) [Bacillus subtilis]
Cloning: proBA fusion gene and mutated proBA fusion gene expressed in Escherichia coli JM83 [Bacillus subtilis]
Application: proBA fusion gene and some of the mutated proBA fusion genes can be expressed and functionally complement the proline auxotrophy in Escherichia coli JM83, the fused gamma-glutamyl kinase/gamma-glutamyl phosphate reductase is more active than the separate gamma-glutamyl kinase and gamma-glutamyl phosphate reductase enzymes [Bacillus subtilis]
Names used: gamma-GK [Bacillus subtilis]; gamma-glutamyl kinase [Bacillus subtilis]

Sekine, T.; Kawaguchi, A.; Hamano, Y.; Takagi, H. Desensitization of feedback inhibition of the Saccharomyces cerevisiae gamma-glutamyl kinase enhances proline accumulation and freezing tolerance (2007), Appl. Environ. Microbiol., 73, 4011-4019.
Organisms: Saccharomyces cerevisiae
Protein: PRO1 (P32264) (strain INVDput1pro1)
Substrates and products: ATP + L-glutamate -> ADP + L-glutamate 5-phosphate
Activators (+): GK activity requires gamma-glutamyl phosphate reductase
Inhibitors (-): L-proline (GK activity is subject to feedback inhibition by proline); no significant differences in growth between mutant yeast cells on SD agar medium with heat shock (50°C, 3 to 5 h), ethanol (16 to20%), and sorbitol (2.0 to 2.5 M) stresses, although the proline-accumulating cells are more resistant to these stresses than cells expressing wild-type GK
IC50: 0.5 mM for L-proline (wild-type); 32 mM for L-proline (mutant D154N); 50 mM for L-proline (mutant I150T); 54 mM for L-proline (mutant N142D/I166V); 840 mM for L-proline (mutant E149K)
Specific activity: 3.2 µmol/min/mg (mutant N142D/I166V); 4.2 µmol/min/mg (mutant E149K); 14.7 µmol/min/mg (wild-type); 26.3 µmol/min/mg (mutant D154N); 29 µmol/min/mg (mutant I150T)
Variants: D154N (is 64fold less sensitive to feedback inhibition than wild-type GK, leading to proline accumulation); E149K (very insensitive to feedback inhibition, shows prominent increase in the proline content, freeze tolerance like the D154N mutant); I150T (very insensitive to feedback inhibition, shows prominent increase in the proline content, is more tolerant to freezing stress than cells expressing the D154N mutant); N142D/I166V (very insensitive to feedback inhibition, shows prominent increase in the proline content, is more tolerant to freezing stress than cells expressing the D154N mutant); S146P (shows prominent increase in the proline content)
Molecular weight: 47000 Da (gel filtration)
Cloning: expression of PRO1 in Escherichia coli M15(pREP4)
Purification: by Ni2+ column and gel filtration
Application: GK is the rate-limiting enzyme in the proline biosynthesis
Names used: gamma-glutamyl kinase; GK

Perez-Arellano, I.; Rubio, V.; Cervera, J. Mapping active site residues in glutamate-5-kinase. The substrate glutamate and the feed-back inhibitor proline bind at overlapping sites (2006), FEBS Lett., 580, 6247-6253.
Organisms: Escherichia coli
Protein: proB (P0A7B5)
Substrates and products: ATP + L-glutamate -> ADP + L-glutamate 5-phosphate
Inhibitors (-): L-proline
IC50: 0.011 mM for L-proline (mutant T169A); 0.016 mM for L-proline (mutant K217A); 0.02 mM for L-proline (mutant K217R); 0.021 mM for L-proline (mutant T169S); 0.15 mM for L-proline (wild-type); 0.165 mM for L-proline (mutant M214A); 0.17 mM for L-proline (mutant D170A); 0.176 mM for L-proline (mutant D150N); 0.22 mM for L-proline (mutant D170N); 0.26 mM for L-proline (mutant K10A); 0.51 mM for L-proline (mutant G51A); 2.16 mM for L-proline (mutant N149A); 5.9 mM for L-proline (mutant D148N); 21 mM for L-proline (mutant D148A)
KM: 1.8 mM for ATP (mutant D170N); 2 mM for ATP (wild-type); 2.3 mM for ATP (mutant D148N); 3.4 mM for ATP (mutant D170A); 4.2 mM for ATP (mutant D150N); 4.3 mM for ATP (mutant G51A); 4.5 mM for ATP (mutant N149A); 6.1 mM for ATP (mutant K10A); 6.1 mM for ATP (mutant T169S); 6.4 mM for ATP (mutant M214A); 6.5 mM for ATP (mutant D148A); 17.6 mM for ATP (mutant K217R); 18.4 mM for ATP (mutant T169A); 24.6 mM for ATP (mutant K217A)
Variants: D148A (is active, 150fold increased proline requirement); D148N (is active, 40fold increased proline requirement); D150A (is not active); D150N (is active); D170A (activity is less than 1% of that of wild-type G5K); D170N (is active); G51A (is active); K10A (activity is less than 1% of that of wild-type G5K); K217A (activity is less than 1% of that of wild-type G5K, decreased proline requirement); K217R (is active, decreased proline requirement); M214A (is active); N149A (activity is less than 1% of that of wild-type G5K, 14fold increased proline requirement); T169A (is active, decreased proline requirement); T169S (is active, decreased proline requirement)
Cloning: proB cloning into pET-22b to yield pGKE and overexpression in Escherichia coli BL21(DE3)
Purification: to homogeneity
Application: G5K and the homologous acetylglutamate kinase closely resemble each other concerning substrate binding and catalysis, but that they have different mechanisms of feed-back control, roles of K10, K217 and T169 in catalysis and ATP binding and of D150 in orienting the catalytic lysines, roles of D148 and D150 in glutamate binding and of D148 and N149 in proline binding
Names used: G5K; glutamate-5-kinase

Marco-Marin, C.; Gil-Ortiz, F.; Perez-Arellano, I.; Cervera, J.; Fita, I.; Rubio, V. A novel two-domain architecture within the amino acid kinase enzyme family revealed by the crystal structure of Escherichia coli glutamate 5-kinase (2007), J. Mol. Biol., 367, 1431-1446.
Organisms: Escherichia coli
Protein: proB (P0A7B5)
Substrates and products: ATP + L-glutamate -> ADP + L-glutamate 5-phosphate (AAK domain is responsible for catalysis)
Metals and ions: Mg2+ (the AAK and PUA domains of one subunit associate non-canonically in the dimer with the same domains of the other subunit, leaving a negatively charged hole between them that hosts two Mg ions in one crystal, in line with the G5K requirement for free Mg)
Inhibitors (-): 5-oxoproline (AAK domain has a crater on the beta sheet C-edge that hosts the active centre and binds 5-oxoproline); L-proline (AAK domain is responsible for inhibition)
Subunits: tetramer (crystallographic studies)
Crystal structure: in about 4-5 months, using the hanging drop vapour diffusion method, complexed with glutamate and sulfate, or with L-glutamate 5-phosphate, sulfate and 5-oxoproline, at 2.9 A and 2.5 A resolution, belongs to the space groups P41212 or P21, respectively. Dimer of dimers architecture, each subunit contains a 257 residue AAK domain, typical of acylphosphate-forming enzymes, with characteristic alpha3beta8alpha4 sandwich topology, each subunit contains a 93 residue C-terminal PUA domain, typical of RNA-modifying enzymes, which presents the characteristic beta5beta4 sandwich fold and three alpha helices
Cloning: Escherichia coli DH5alpha strain proB cloning into pET-22b to yield pGKE, and overexpression
Names used: G5K

Pavlikova, D.; Pavlik, M.; Staszkova, L.; Tlustos, P.; Szakova, J.; Balik, J. The effect of potentially toxic elements and sewage sludge on the activity of regulatory enzyme glutamate kinase (2007), Plant Soil Environ., 53, 201-206.
Organisms: Spinacia oleracea
Activators (+): significant increase of the glutamate kinase activity in the spinach biomass growing on sewage sludge treatment
Inhibitors (-): As2+ (applied into soil strongly decreases activity by 87.7%); Cd2+ (applied into soil strongly decreases activity); L-proline (free proline decreases activity, allosteric regulation); Zn2+ (applied into soil strongly decreases activity)
Names used: glutamate kinase

Pavlikova, D.; Pavlik, M.; Staszkova, L.; Motyka, V.; Szakova, J.; Tlustos, P.; Balik, J. Glutamate kinase as a potential biomarker of heavy metal stress in plants (2008), Ecotoxicol. Environ. Saf., 70, 223-230.
Organisms: Spinacia oleracea
Protein: cv. Matador
Substrates and products: relation of glutamate kinase activity to cadmium and zinc concentration in the above-ground biomass, regulatory role in plant heavy metal stress adaptation
Metals and ions: Cd2+ (increased content in soil decreases enzyme activity); Zn2+ (increased content in soil decreases enzyme activity)
Inhibitors (-): Cd2+ (increased content in soil decreases enzyme activity); Zn2+ (increased content in soil decreases enzyme activity)
Specific activity: relative changes of glutamate kinase activity in above-ground biomass determined, changes of enzyme activity suggests regulatory role in plant heavy metal stress adaptation, potential use as a stress biomarker, toxic effects of cadmium and zinc tested at different levels, significant decrease of enzyme activity in plants grown on contaminated treatments, decline in period of damage of cell activities, increase of activity in period of maximum resistance and following decrease in period of the plant metabolism depletion
Source tissue: leaf (above-ground biomass); shoot (above-ground biomass)
pH optimum: 7.6 (activity assay at, 50 mM phosphate buffer)
Names used: GKA

Kaino, T.; Tasaka, Y.; Tatehashi, Y.; Takagi, H. Functional analysis of the C-terminal region of gamma-glutamyl kinase of Saccharomyces cerevisiae (2012), Biosci. Biotechnol. Biochem., 76, 454-461.
Organisms: Saccharomyces cerevisiae
Substrates and products: ATP + L-glutamate -> ADP + L-glutamate 5-phosphate
Variants: truncated yeast gamma-glutamyl kinase proteins are engineered from which the C-terminal region is deleted. A complementation test in Escherichia coli and yeast and enzymatic analysis of recombinant proteins reveal that a 67-residue linker sequence between a 255-residue kinase domain and a 106-residue archaeosine transglycosylase (PUA) domain is essential for gamma-glutamyl kinase activity. 67 or more residues of the C-terminal region, not the PUA domain itself, are required for the full enzymatic activity
pH optimum: 7.5 (assay at)
Temperature optimum: 30 °C (assay at)
Cloning: expressed in Escherichia coli as a His-tagged fusion protein
Purification: using Ni-NTA chromatography
Names used: gamma-glutamyl kinase

Perez-Arellano, I.; Cervera, J. Glutamate kinase from Thermotoga maritima: characterization of a thermophilic enzyme for proline biosynthesis (2010), Extremophiles, 14, 409-415.
Organisms: Thermotoga maritima
Substrates and products: ATP + L-glutamate -> ADP + L-glutamate 5-phosphate
Inhibitors (-): ADP; cis-4-hydroxy-L-proline; methyl L-proline; trans-4-hydroxy-L-proline
Subunits: tetramer (gel filtration, 4 * 42000)
Molecular weight: 42000 Da (SDS-PAGE)
Temperature optimum: 83 °C
pH stability: 6.5-9
Thermal stability: 70-85 °C (the enzyme retains approximately 100, 90 and 65% of its activity when heated for 45 min at 70, 80 and 85°C, respectively); 90 °C (at 90°C, tmGK displays around 40% of the activity when heated for 45 min)
Cloning: expressed in Escherichia coli as a His-tagged fusion protein
Purification: (NH4)2SO4 precipitation and a single ion-exchange chromatography step are used
Names used: glutamate kinase; proB

Miyoshi, K.; Matsuura, H.; Kumon, T.; Matsuda, K.; Yoshikawa, T.; Bamba, T.; Harada, K.; Hirata, K. Isolation and partial characterization of the Chlamydomonas reinhardtii gamma-glutamyl kinase (2011), J. Biosci. Bioeng., 112, 75-78.
Organisms: Chlamydomonas reinhardtii
Substrates and products: ATP + L-glutamate -> ADP + L-glutamate 5-phosphate
Inhibitors (-): L-proline (results indicate that the sensitivity of Chlamydomonas glutamte kinase to feedback inhibition by L-proline is much lower than that of similar microbial glutamte kinase)
IC50: 90 mM for L-proline (pH 7.0, 37°C)
Function: physiological function (Chlamydomonas reinhardtii gamma-glutamte kinase is functional as demonstrated by successful complementation of Escherichia coli auxotroph JW0232 (strain in which the proB gene has been knocked-out))
Localisation: chloroplast (computer predictions suggest that a chloroplast transit peptide exists at the N-terminal region)
Molecular weight: 100000 Da (SDS-PAGE, recombinant protein)
pH optimum: 7 (assay at)
Temperature optimum: 37 °C (assay at)
Cloning: expressed in Escherichia coli as a His-tagged fusion protein
Purification: using Ni-NTA chromatography
Names used: gamma-glutamyl kinase

Perez-Arellano, I.; Carmona-Alvarez, F.; Gallego, J.; Cervera, J. Molecular mechanisms modulating glutamate kinase activity. Identification of the proline feedback inhibitor binding site (2010), J. Mol. Biol., 404, 890-901.
Organisms: Escherichia coli
Substrates and products: ATP + L-glutamate -> ADP + L-glutamate 5-phosphate
Inhibitors (-): L-proline
IC50: 0.05 mM for L-proline (mutant Q100A, pH not specified in the publication, 37°C); 0.05 mM for L-proline (mutant Q80A, pH not specified in the publication, 37°C); 0.14 mM for L-proline (mutant E135A, pH not specified in the publication, 37°C); 0.15 mM for L-proline (wild-type, pH not specified in the publication, 37°C); 0.18 mM for L-proline (mutant R25S/E30K,I193A, pH not specified in the publication, 37°C); 0.5 mM for L-proline (mutant S50A, pH not specified in the publication, 37°C); 1.2 mM for L-proline (mutant I53A, pH not specified in the publication, 37°C); 1.3 mM for L-proline (mutant K145A, pH not specified in the publication, 37°C); 5.7 mM for L-proline (mutant E143A, pH not specified in the publication, 37°C); 6.1 mM for L-proline (mutant D107A, pH not specified in the publication, 37°C); 9.4 mM for L-proline (mutant R118A, pH not specified in the publication, 37°C); 11.5 mM for L-proline (mutant N134D, pH not specified in the publication, 37°C); 21.4 mM for L-proline (mutant D137A, pH not specified in the publication, 37°C); 26 mM for L-proline (mutant I69E, pH not specified in the publication, 37°C); 96 mM for L-proline (mutant E143A/K145A, pH not specified in the publication, 37°C)
Variants: D107A (mutant shows 40fold increased IC50 (L-proline)); D137A (mutation hampers proline binding and glutamate binding, IC50 (L-proline) 142fold increased compared to wild-type); E135A (mutation of Glu135 and Lys145 only produce relatively small changes in proline activity, IC50 (L-proline) comparable to wild-type); E143A (mutant shows an 38fold augmented IC0.5 (L-proline) while kinetic parameters of glutamate and ATP are scarcely changed, IC50 (L-proline) 38fold increased compared to wild-type); E143A/K145A (mutant shows an enhanced affinity for L-glutamate and increased IC50 (L-proline) compared to wild-type); I53A (decreased kinetic parameters, IC50 (L-proline) increased 5fold compared to wild-type); I69E (mutation produces a very strong (170fold) decrease on proline activity with no other consequence on the kinetic parameters of the enzyme); K145A (mutant shows an enhanced affinity for L-glutamate and increased IC50 (L-proline) compared to wild-type); 2-amino-acid insertion (Val and Asn) in front of Glu143: insertion mutant exhibits a dramatic reduction in catalytic ability (the velocity at infinite concentration of substrates is 5% relative to wild-type), IC50 (L-proline) is enhanced compared to wild-type; N134D (mutation hampers proline binding and glutamate binding, IC50 (L-proline) 76fold increased compared to wild-type); Q100A (mutant shows drastically reduced catalytic rate and reduced affinity for glutamate, IC50 (L-proline) 3fold decreased compared to wild-type); Q80A (mutant shows drastically reduced catalytic rate and reduced affinity for glutamate, IC50 (L-proline) 3fold decreased compared to wild-type); R118A (mutant shows increased affinity for glutamate and reduced L-proline affinity (63fold increased IC50)); R25S/E30K/I193A (mutant behaves as a dimer in gel filtration experiments, kinetically indistinguishable from wild-type, IC50 (L-proline) comparable to wild-type); S50A (mutant exhibits a greatly reduced catalytic rate but has a small effect on apparent affinities for glutamate or ATP, IC50 (L-proline) 3fold increased compared to wild-type)
Subunits: dimer (functional unit of the Escherichia coli enzyme is dimeric and contains an intermolecular hydrogen-bond network that interconnects the active-center cavities of the monomers and is important for substrate binding); tetramer (glutamte kinase crystalizes as a tetramer)
Temperature optimum: 37 °C (assay at)
Names used: glutamate kinase